Saccharopine dehydrogenase [NADP(+), L-glutamate-forming] (LYS9, UniProt P38999)

Organism: Saccharomyces cerevisiae S288C
EC: 1.5.1.10

Reactions catalysed:
Allysine + NADPH + L-Glutamic acid + Hydrogen Ion => Water + NADP + Saccharopine